Reaction catalysed:
- L-glutamate + ATP = L-glutamyl 5-phosphate + ADP
Rhea reactions: L-glutamate + ATP = L-glutamyl 5-phosphate + ADP (RHEA:14877)
Cofactors recorded on its proteins: Mg(2+) (1)
Pathways recorded on its proteins:
- Amino-acid biosynthesis; L-proline biosynthesis; L-glutamate 5-semialdehyde from L-glutamate (466)

Swiss-Prot proteins (454 in 447 organisms):
- Acaryochloris marina (strain MBIC 11017): proB (B0C1B5)
- Acidovorax ebreus (strain TPSY) (Diaphorobacter sp. (strain TPSY)): proB (B9MDZ8)
- Acidovorax sp. (strain JS42): proB (A1W4B1)
- Acinetobacter baumannii (strain AB0057): proB (B7I556)
- Acinetobacter baumannii (strain AB307-0294): proB (B7GYV2)
- Acinetobacter baumannii (strain ACICU): proB (B2HWM8)
- Acinetobacter baumannii (strain ATCC 17978 / DSM 105126 / CIP 53.77 / LMG 1025 / NCDC KC755 / 5377): proB (A3M7M1)
- Acinetobacter baumannii (strain AYE): proB (B0VCR6)
- Acinetobacter baumannii (strain SDF): proB (B0VTQ2)
- Acinetobacter baylyi (strain ATCC 33305 / BD413 / ADP1): proB (Q6F9D9)
- Actinidia deliciosa (Kiwi): O04015
- Afipia carboxidovorans (strain ATCC 49405 / DSM 1227 / KCTC 32145 / OM5) (Oligotropha carboxidovorans): proB (B6JD20)
- Agrobacterium fabrum (strain C58 / ATCC 33970) (Agrobacterium tumefaciens (strain C58)): proB (Q8UBS0)
- Albidiferax ferrireducens (strain ATCC BAA-621 / DSM 15236 / T118) (Rhodoferax ferrireducens): proB (Q21YZ8)
- Alcanivorax borkumensis (strain ATCC 700651 / DSM 11573 / NCIMB 13689 / SK2): proB (Q0VSE5)
- Aliivibrio fischeri (strain ATCC 700601 / ES114) (Vibrio fischeri): proB (Q5E6W1)
- Aliivibrio salmonicida (strain LFI1238) (Vibrio salmonicida (strain LFI1238)): proB (B6EIF1)
- Alkaliphilus metalliredigens (strain QYMF): proB (A6TU99)
- Alkaliphilus oremlandii (strain OhILAs) (Clostridium oremlandii (strain OhILAs)): proB (A8MFQ6)
- Anaeromyxobacter dehalogenans (strain 2CP-C): proB (Q2IMF3)
- Aquifex aeolicus (strain VF5): proB (O67209)
- Arabidopsis thaliana (Mouse-ear cress): P5CSA (P54887), P5CSB (P54888)
- Aromatoleum aromaticum (strain DSM 19018 / LMG 30748 / EbN1) (Azoarcus sp. (strain EbN1)): proB (Q5P7Z3)
- Azoarcus olearius: proB (A1KAD1)
- Bacillus anthracis: proB (Q81P26)
- Bacillus cereus (strain ATCC 10987 / NRS 248): proB (Q735X2)
- Bacillus cereus (strain ATCC 14579 / DSM 31 / CCUG 7414 / JCM 2152 / NBRC 15305 / NCIMB 9373 / NCTC 2599 / NRRL B-3711): proB (Q81C10)
- Bacillus cereus (strain B4264): proB (B7H674)
- Bacillus cereus (strain G9842): proB (B7ILK2)
- Bacillus cereus (strain Q1): proB (B9J499)
- Bacillus cereus (strain ZK / E33L): proB (Q639W8)
- Bacillus licheniformis (strain ATCC 14580 / DSM 13 / JCM 2505 / CCUG 7422 / NBRC 12200 / NCIMB 9375 / NCTC 10341 / NRRL NRS-1264 / Gibson 46): proB1 (Q65KU8), proB2 (Q65IS8)
- Bacillus mycoides (strain KBAB4) (Bacillus weihenstephanensis): proB (A9VK32)
- Bacillus subtilis (strain 168): proB (P39820), proJ (O07509)
- Bacillus thuringiensis subsp. konkukian (strain 97-27): proB (Q6HHC1)
- Bacteroides thetaiotaomicron (strain ATCC 29148 / DSM 2079 / JCM 5827 / CCUG 10774 / NCTC 10582 / VPI-5482 / E50): proB (Q8A1E7)
- Bartonella henselae (strain ATCC 49882 / DSM 28221 / CCUG 30454 / Houston 1) (Rochalimaea henselae): proB (Q6G4Z1)
- Bartonella quintana (strain Toulouse) (Rochalimaea quintana): proB (Q6G0S7)
- Bifidobacterium adolescentis (strain ATCC 15703 / DSM 20083 / NCTC 11814 / E194a): proB (A0ZZZ1)
- Bifidobacterium animalis subsp. lactis (strain AD011): proB (B8DVU2)
- Bifidobacterium longum (strain DJO10A): proB (B3DPS5)
- Bifidobacterium longum (strain NCC 2705): proB (Q8G4T9)
- Bifidobacterium longum subsp. infantis (strain ATCC 15697 / DSM 20088 / JCM 1222 / NCTC 11817 / S12): proB (B7GNK0)
- Bordetella avium (strain 197N): proB (Q2L067)
- Bordetella bronchiseptica (strain ATCC BAA-588 / NCTC 13252 / RB50) (Alcaligenes bronchisepticus): proB (Q7WQL9)
- Bordetella parapertussis (strain 12822 / ATCC BAA-587 / NCTC 13253): proB (Q7W1P3)
- Bordetella pertussis (strain Tohama I / ATCC BAA-589 / NCTC 13251): proB (Q7VZX7)
- Bordetella petrii (strain ATCC BAA-461 / DSM 12804 / CCUG 43448 / CIP 107267 / Se-1111R): proB (A9IFG1)
- Bradyrhizobium diazoefficiens (strain JCM 10833 / BCRC 13528 / IAM 13628 / NBRC 14792 / USDA 110): proB (Q89X86)
- Bradyrhizobium sp. (strain BTAi1 / ATCC BAA-1182): proB (A5E964)
- Brucella abortus (strain 2308): proB (Q2YLM3)
- Brucella abortus (strain S19): proB (B2S805)
- Brucella abortus biovar 1 (strain 9-941): proB (Q57B46)
- Brucella anthropi (strain ATCC 49188 / DSM 6882 / CCUG 24695 / JCM 21032 / LMG 3331 / NBRC 15819 / NCTC 12168 / Alc 37) (Ochrobactrum anthropi): proB (A6WXS1)
- Brucella canis (strain ATCC 23365 / NCTC 10854 / RM-666): proB (A9M881)
- Brucella melitensis biotype 1 (strain ATCC 23456 / CCUG 17765 / NCTC 10094 / 16M): proB (P65790)
- Brucella melitensis biotype 2 (strain ATCC 23457): proB (C0RF93)
- Brucella ovis (strain ATCC 25840 / 63/290 / NCTC 10512): proB (A5VSI4)
- Brucella suis (strain ATCC 23445 / NCTC 10510): proB (A9WWW8)
- Brucella suis biovar 1 (strain 1330): proB (P65791)
- Burkholderia ambifaria (strain ATCC BAA-244 / DSM 16087 / CCUG 44356 / LMG 19182 / AMMD) (Burkholderia cepacia (strain AMMD)): proB (Q0BIH7)
- Burkholderia ambifaria (strain MC40-6): proB (B1YSU8)
- Burkholderia cenocepacia (strain ATCC BAA-245 / DSM 16553 / LMG 16656 / NCTC 13227 / J2315 / CF5610) (Burkholderia cepacia (strain J2315)): proB (B4E5W9)
- Burkholderia cenocepacia (strain HI2424): proB (A0K4B1)
- Burkholderia lata (strain ATCC 17760 / DSM 23089 / LMG 22485 / NCIMB 9086 / R18194 / 383): proB (Q39JU6)
- Burkholderia mallei (strain ATCC 23344): proB (Q62GV5)
- Burkholderia mallei (strain NCTC 10229): proB (A2S5R7)
- Burkholderia mallei (strain NCTC 10247): proB (A3MR91)
- Burkholderia mallei (strain SAVP1): proB (A1V0P0)
- Burkholderia multivorans (strain ATCC 17616 / 249): proB (A9AI59)
- Burkholderia orbicola (strain AU 1054): proB (Q1BZD9)
- Burkholderia orbicola (strain MC0-3): proB (B1JVA2)
- Burkholderia pseudomallei (strain 1710b): proB (Q3JNG1)
- Burkholderia pseudomallei (strain 668): proB (A3NDS6)
- Burkholderia pseudomallei (strain K96243): proB (Q63QM1)
- Burkholderia thailandensis (strain ATCC 700388 / DSM 13276 / CCUG 48851 / CIP 106301 / E264): proB (Q2SZF9)
- Burkholderia vietnamiensis (strain G4 / LMG 22486) (Burkholderia cepacia (strain R1808)): proB (A4JBB9)
- Caenorhabditis elegans: alh-13 (P54889)
- Caldanaerobacter subterraneus subsp. tengcongensis (strain DSM 15242 / JCM 11007 / NBRC 100824 / MB4) (Thermoanaerobacter tengcongensis): proB (Q8RAE6)
- Campylobacter jejuni subsp. jejuni serotype O:2 (strain ATCC 700819 / NCTC 11168): proB (Q9PJ29)
- Campylobacter jejuni subsp. jejuni serotype O:6 (strain 81116 / NCTC 11828): proB (A8FJQ2)
- Carboxydothermus hydrogenoformans (strain ATCC BAA-161 / DSM 6008 / Z-2901): proB (Q3AF41)
- Caulobacter vibrioides (strain ATCC 19089 / CIP 103742 / CB 15) (Caulobacter crescentus): proB (Q9ABB6)
- Caulobacter vibrioides (strain NA1000 / CB15N) (Caulobacter crescentus): proB (B8GYI6)
- Cereibacter sphaeroides (strain ATCC 17023 / DSM 158 / JCM 6121 / CCUG 31486 / LMG 2827 / NBRC 12203 / NCIMB 8253 / ATH 2.4.1.) (Rhodobacter sphaeroides): proB (Q3IXX8)
- Chelativorans sp. (strain BNC1): proB (Q11CP7)
- Chlorobaculum tepidum (strain ATCC 49652 / DSM 12025 / NBRC 103806 / TLS) (Chlorobium tepidum): proB (Q8KCG4)
- Chromobacterium violaceum (strain ATCC 12472 / DSM 30191 / JCM 1249 / CCUG 213 / NBRC 12614 / NCIMB 9131 / NCTC 9757 / MK): proB (Q7NQC8)
- Chromohalobacter israelensis (strain ATCC BAA-138 / DSM 3043 / CIP 106854 / NCIMB 13768 / 1H11) (Chromohalobacter salexigens): proB (Q1R0B9)
- Citrifermentans bemidjiense (strain ATCC BAA-1014 / DSM 16622 / JCM 12645 / Bem) (Geobacter bemidjiensis): proB (B5EEI5)
- Citrobacter koseri (strain ATCC BAA-895 / CDC 4225-83 / SGSC4696): proB (A8AKP5)
- Clavibacter michiganensis subsp. michiganensis (strain NCPPB 382): proB (A5CR33)
- Clavibacter sepedonicus (Clavibacter michiganensis subsp. sepedonicus): proB (B0RDG2)
- Clostridium acetobutylicum (strain ATCC 824 / DSM 792 / JCM 1419 / IAM 19013 / LMG 5710 / NBRC 13948 / NRRL B-527 / VKM B-1787 / 2291 / W): proB (Q97E63)
- Clostridium novyi (strain NT): proB (A0PXA5)
- Clostridium perfringens (strain 13 / Type A): proB (Q8XHA6)
- Clostridium tetani (strain Massachusetts / E88): proB (Q896G3)
- Corynebacterium diphtheriae (strain ATCC 700971 / NCTC 13129 / Biotype gravis): proB (Q6NFV9)
- Corynebacterium efficiens (strain DSM 44549 / YS-314 / AJ 12310 / JCM 11189 / NBRC 100395): proB (Q8FN82)
- Corynebacterium glutamicum (strain ATCC 13032 / DSM 20300 / JCM 1318 / BCRC 11384 / CCUG 27702 / LMG 3730 / NBRC 12168 / NCIMB 10025 / NRRL B-2784 / 534): proB (P0C1E2)
- Corynebacterium jeikeium (strain K411): proB (Q4JWT5)
- Corynebacterium melassecola: proB (P0C1E3)
- Cronobacter sakazakii (strain ATCC BAA-894) (Enterobacter sakazakii): proB (A7MI52)
- Cupriavidus metallidurans (strain ATCC 43123 / DSM 2839 / NBRC 102507 / CH34) (Ralstonia metallidurans): proB (Q1LIQ1)
- Cupriavidus necator (strain ATCC 17699 / DSM 428 / KCTC 22496 / NCIMB 10442 / H16 / Stanier 337) (Ralstonia eutropha): proB (Q0K6P7)
- Cupriavidus pinatubonensis (strain JMP 134 / LMG 1197) (Cupriavidus necator (strain JMP 134)): proB (Q46X18)
- Cupriavidus taiwanensis (strain DSM 17343 / BCRC 17206 / CCUG 44338 / CIP 107171 / LMG 19424 / R1) (Ralstonia taiwanensis (strain LMG 19424)): proB (B3R897)
- Cutibacterium acnes (strain DSM 16379 / KPA171202) (Propionibacterium acnes): proB (Q6A9H7)
- Cyanothece sp. (strain PCC 7425 / ATCC 29141): proB (B8HQP9)
- Dechloromonas aromatica (strain RCB): proB (Q47AC9)
- Dehalococcoides mccartyi (strain ATCC BAA-2100 / JCM 16839 / KCTC 5957 / BAV1): proB (A5FQ55)
- Dehalococcoides mccartyi (strain ATCC BAA-2266 / KCTC 15142 / 195) (Dehalococcoides ethenogenes (strain 195)): proB (Q3Z705)
- Dehalococcoides mccartyi (strain CBDB1): proB (Q3ZYI5)
- Deinococcus geothermalis (strain DSM 11300 / CIP 105573 / AG-3a): proB (Q1IZP2)
- Deinococcus radiodurans (strain ATCC 13939 / DSM 20539 / JCM 16871 / CCUG 27074 / LMG 4051 / NBRC 15346 / NCIMB 9279 / VKM B-1422 / R1): proB (Q9RTD8)
- Delftia acidovorans (strain DSM 14801 / SPH-1): proB (A9BP67)
- Desulfitobacterium hafniense (strain Y51): proB (Q24XR7)
- Desulfotalea psychrophila (strain LSv54 / DSM 12343): proB (Q6AK08)
- Dictyoglomus thermophilum (strain ATCC 35947 / DSM 3960 / H-6-12): proB (B5YDE1)
- Dictyoglomus turgidum (strain DSM 6724 / Z-1310): proB (B8E032)
- Dinoroseobacter shibae (strain DSM 16493 / NCIMB 14021 / DFL 12): proB (A8LK10)
- Ectopseudomonas mendocina (strain ymp) (Pseudomonas mendocina): proB (A4XYL1)
- Enterobacter sp. (strain 638): proB (A4W6X4)
- Enterococcus faecalis (strain ATCC 700802 / V583): proB (Q839W2)
- Erwinia tasmaniensis (strain DSM 17950 / CFBP 7177 / CIP 109463 / NCPPB 4357 / Et1/99): proB (B2VHM7)
- Escherichia coli (strain 55989 / EAEC): proB (B7L3Z4)
- Escherichia coli (strain ATCC 8739 / DSM 1576 / NBRC 3972 / NCIMB 8545 / WDCM 00012 / Crooks): proB (B1J0Z2)
- Escherichia coli (strain K12 / DH10B): proB (B1XDY5)
- Escherichia coli (strain K12 / MC4100 / BW2952): proB (C4ZT99)
- Escherichia coli (strain K12): proB (P0A7B5)
- Escherichia coli (strain SE11): proB (B6I022)
- Escherichia coli (strain SMS-3-5 / SECEC): proB (B1LHT8)
- Escherichia coli (strain UTI89 / UPEC): proB (Q1RFS8)
- Escherichia coli O127:H6 (strain E2348/69 / EPEC): proB (B7UJD0)
- Escherichia coli O139:H28 (strain E24377A / ETEC): proB (A7ZI01)
- Escherichia coli O157:H7: proB (P0A7B7)
- Escherichia coli O157:H7 (strain EC4115 / EHEC): proB (B5Z1I6)
- Escherichia coli O17:K52:H18 (strain UMN026 / ExPEC): proB (B7N8H3)
- Escherichia coli O1:K1 / APEC: proB (A1A7V3)
- Escherichia coli O45:K1 (strain S88 / ExPEC): proB (B7MC92)
- Escherichia coli O6:H1 (strain CFT073 / ATCC 700928 / UPEC): proB (P0A7B6)
- Escherichia coli O6:K15:H31 (strain 536 / UPEC): proB (Q0TL74)
- Escherichia coli O7:K1 (strain IAI39 / ExPEC): proB (B7NK83)
- Escherichia coli O8 (strain IAI1): proB (B7M271)
- Escherichia coli O81 (strain ED1a): proB (B7MQ78)
- Escherichia coli O9:H4 (strain HS): proB (A7ZWK5)
- Escherichia fergusonii (strain ATCC 35469 / DSM 13698 / CCUG 18766 / IAM 14443 / JCM 21226 / LMG 7866 / NBRC 102419 / NCTC 12128 / CDC 0568-73): proB (B7LNF8)
- Frankia casuarinae (strain DSM 45818 / CECT 9043 / HFP020203 / CcI3): proB (Q2JDP1)
- Geobacillus kaustophilus (strain HTA426): proB (Q5KYA3)
- Geobacillus sp. (strain WCH70): proB (C5D2V1)
- Geobacillus thermodenitrificans (strain NG80-2): proB (A4IPN3)
- Geobacter metallireducens (strain ATCC 53774 / DSM 7210 / GS-15): proB (Q39QR3)
- Geobacter sp. (strain M21): proB (C6E7M0)
- Geobacter sulfurreducens (strain ATCC 51573 / DSM 12127 / PCA): proB (Q747Q3)
- Geotalea daltonii (strain DSM 22248 / JCM 15807 / FRC-32) (Geobacter daltonii): proB (B9M0D5)
- Gillisella ampelina (strain ATCC BAA-846 / DSM 112012 / S4) (Agrobacterium vitis): proB (B9JUH8)
- Gloeobacter violaceus (strain ATCC 29082 / PCC 7421): proB (Q7NPI6)
- Gloeothece citriformis (strain PCC 7424) (Cyanothece sp. (strain PCC 7424)): proB (B7KGB7)
- Gluconobacter oxydans (strain 621H) (Gluconobacter suboxydans): proB (Q5FUL1)
- Haemophilus influenzae (strain 86-028NP): proB (Q4QM08)
- Haemophilus influenzae (strain ATCC 51907 / DSM 11121 / KW20 / Rd): proB (P43763)
- Haemophilus influenzae (strain PittEE): proB (A5UDH4)
- Haemophilus influenzae (strain PittGG): proB (A5UI44)
- Hahella chejuensis (strain KCTC 2396): proB (Q2S9T4)
- Halalkalibacterium halodurans (strain ATCC BAA-125 / DSM 18197 / FERM 7344 / JCM 9153 / C-125) (Bacillus halodurans): proB (Q9KCR4)
- Halorhodospira halophila (strain DSM 244 / SL1) (Ectothiorhodospira halophila (strain DSM 244 / SL1)): proB (A1WY47)
- Helicobacter hepaticus (strain ATCC 51449 / 3B1): proB (Q7VJ31)
- Herminiimonas arsenicoxydans: proB (A4G8R3)
- Herpetosiphon aurantiacus (strain ATCC 23779 / DSM 785 / 114-95): proB (A9B6X5)
- Homo sapiens (Human): ALDH18A1 (P54886)
- Hydrogenovibrio crunogenus (strain DSM 25203 / XCL-2) (Thiomicrospira crunogena): proB (Q31IT3)
- Idiomarina loihiensis (strain ATCC BAA-735 / DSM 15497 / L2-TR): proB (Q5QY57)
- Jannaschia sp. (strain CCS1): proB (Q28Q11)
- Janthinobacterium sp. (strain Marseille) (Minibacterium massiliensis): proB (A6T2D4)
- Klebsiella pneumoniae subsp. pneumoniae (strain ATCC 700721 / MGH 78578): proB (A6T562)
- Klebsiella variicola (strain 342) (Klebsiella pneumoniae): proB (B5Y168)
- Kosmotoga olearia (strain ATCC BAA-1733 / DSM 21960 / TBF 19.5.1): proB (C5CE10)
- Lactiplantibacillus plantarum (strain ATCC BAA-793 / NCIMB 8826 / WCFS1) (Lactobacillus plantarum): proB (Q890J5)
- Lactococcus lactis subsp. cremoris (strain SK11): proB (Q02XV9)
- Lactococcus lactis subsp. lactis (strain IL1403) (Streptococcus lactis): proB (Q9CF72)
- Laribacter hongkongensis (strain HLHK9): proB (C1D9T9)
- Leifsonia xyli subsp. xyli (strain CTCB07): proB (Q6AFY0)
- Leishmania donovani: G5K (A0A0R6Y3I5)
- Leptospira interrogans serogroup Icterohaemorrhagiae serovar Lai (strain 56601): proB (P94871)
- Leptospira interrogans serogroup Icterohaemorrhagiae serovar copenhageni (strain Fiocruz L1-130): proB (Q72NQ8)
- Leptothrix cholodnii (strain ATCC 51168 / LMG 8142 / SP-6) (Leptothrix discophora (strain SP-6)): proB (B1Y279)
- Ligilactobacillus salivarius (strain UCC118) (Lactobacillus salivarius): proB (Q1WRR5)
- Listeria innocua serovar 6a (strain ATCC BAA-680 / CLIP 11262): proB (Q92CE4)
- Listeria monocytogenes serotype 4a (strain HCC23): proB (B8DHP2)
- Listeria monocytogenes serotype 4b (strain CLIP80459): proB (C1L2G8)
- Listeria monocytogenes serotype 4b (strain F2365): proB (Q720G2)
- Listeria monocytogenes serovar 1/2a (strain ATCC BAA-679 / EGD-e): proB (Q93Q56)
- Listeria welshimeri serovar 6b (strain ATCC 35897 / DSM 20650 / CCUG 15529 / CIP 8149 / NCTC 11857 / SLCC 5334 / V8): proB (A0AI65)
- Mannheimia succiniciproducens (strain KCTC 0769BP / MBEL55E): proB (Q65RE1)
- Maridesulfovibrio salexigens (strain ATCC 14822 / DSM 2638 / NCIMB 8403 / VKM B-1763) (Desulfovibrio salexigens): proB (C6BZ93)
- Marinomonas sp. (strain MWYL1): proB (A6W351)
- Meiothermus ruber: proB (Q9ZG98)
- Mesembryanthemum crystallinum (Common ice plant) (Cryophytum crystallinum): P5CS (O65361)
- Mesorhizobium japonicum (strain LMG 29417 / CECT 9101 / MAFF 303099) (Mesorhizobium loti (strain MAFF 303099)): proB1 (Q98EZ4), proB2 (Q989S7)
- Methanococcoides burtonii (strain DSM 6242 / NBRC 107633 / OCM 468 / ACE-M): proB (Q12TG0)
- Methanosarcina acetivorans (strain ATCC 35395 / DSM 2834 / JCM 12185 / C2A): proB (Q9HHA0)
- Methanosarcina barkeri (strain Fusaro / DSM 804): proB (Q46F79)
- Methanosarcina mazei (strain ATCC BAA-159 / DSM 3647 / Goe1 / Go1 / JCM 11833 / OCM 88) (Methanosarcina frisia): proB (Q8PYP3)
- Methylibium petroleiphilum (strain ATCC BAA-1232 / LMG 22953 / PM1): proB (A2SD37)
- Methylobacillus flagellatus (strain ATCC 51484 / DSM 6875 / VKM B-1610 / KT): proB (Q1GZ54)
- Methylococcus capsulatus (strain ATCC 33009 / NCIMB 11132 / Bath): proB (Q605N1)
- Microcystis aeruginosa (strain NIES-843 / IAM M-2473): proB (B0JFY2)
- Moorella thermoacetica (strain ATCC 39073 / JCM 9320): proB (Q2RKZ7)
- Mus musculus (Mouse): Aldh18a1 (Q9Z110)
- Mycobacterium avium (strain 104): proB (A0QDH1)
- Mycobacterium bovis (strain ATCC BAA-935 / AF2122/97): proB (P59958)
- Mycobacterium bovis (strain BCG / Pasteur 1173P2): proB (A1KLD5)
- Mycobacterium bovis (strain BCG / Tokyo 172 / ATCC 35737 / TMC 1019): proB (C1AEQ6)
- Mycobacterium leprae (strain Br4923): proB (B8ZRN2)
- Mycobacterium leprae (strain TN): proB (Q9CBZ5)
- Mycobacterium marinum (strain ATCC BAA-535 / M): proB (B2HMG0)
- Mycobacterium tuberculosis (strain ATCC 25177 / H37Ra): proB (A5U5D5)
- Mycobacterium tuberculosis (strain ATCC 25618 / H37Rv): proB (P9WHU9)
- Mycobacterium tuberculosis (strain CDC 1551 / Oshkosh): proB (P9WHU8)
- Mycobacterium ulcerans (strain Agy99): proB (A0PU14)
- Mycolicibacterium gilvum (strain PYR-GCK) (Mycobacterium gilvum (strain PYR-GCK)): proB (A4T2J5)
- Mycolicibacterium paratuberculosis (strain ATCC BAA-968 / K-10) (Mycobacterium paratuberculosis): proB (Q73XP6)
- Mycolicibacterium smegmatis (strain ATCC 700084 / mc(2)155) (Mycobacterium smegmatis): proB (A0R148)
- Mycolicibacterium vanbaalenii (strain DSM 7251 / JCM 13017 / BCRC 16820 / KCTC 9966 / NRRL B-24157 / PYR-1) (Mycobacterium vanbaalenii): proB (A1TC20)
- Myxococcus xanthus (strain DK1622): proB (Q1DCK9)
- Natronomonas pharaonis (strain ATCC 35678 / DSM 2160 / CIP 103997 / JCM 8858 / NBRC 14720 / NCIMB 2260 / Gabara) (Halobacterium pharaonis): proB (Q3IP73)
- Neisseria gonorrhoeae (strain NCCP11945): proB (B4RLE8)
- Neisseria meningitidis serogroup A / serotype 4A (strain DSM 15465 / Z2491): proB (Q9JUK7)
- Neisseria meningitidis serogroup B (strain ATCC BAA-335 / MC58): proB (Q9JZG2)
- Neisseria meningitidis serogroup C / serotype 2a (strain ATCC 700532 / DSM 15464 / FAM18): proB (A1KTV5)
- Nitratidesulfovibrio vulgaris (strain ATCC 29579 / DSM 644 / CCUG 34227 / NCIMB 8303 / VKM B-1760 / Hildenborough) (Desulfovibrio vulgaris): proB (Q72DJ9)
- Nitratidesulfovibrio vulgaris (strain DP4) (Desulfovibrio vulgaris): proB (A1VF55)
- Nitrobacter hamburgensis (strain DSM 10229 / NCIMB 13809 / X14): proB (Q1QQT9)
- Nitrobacter winogradskyi (strain ATCC 25391 / DSM 10237 / CIP 104748 / NCIMB 11846 / Nb-255): proB (Q3SVI1)
- Nitrosococcus oceani (strain ATCC 19707 / BCRC 17464 / JCM 30415 / NCIMB 11848 / C-107): proB (Q3J6R9)
- Nitrosomonas europaea (strain ATCC 19718 / CIP 103999 / KCTC 2705 / NBRC 14298): proB (Q820M4)
- Nitrosomonas eutropha (strain DSM 101675 / C91 / Nm57): proB (Q0AHG4)
- Nitrosospira multiformis (strain ATCC 25196 / NCIMB 11849 / C 71): proB (Q2Y7Y3)
- Nocardia farcinica (strain IFM 10152): proB (Q5Z040)
- Nostoc punctiforme (strain ATCC 29133 / PCC 73102): proB (B2J5U5)
- Nostoc sp. (strain PCC 7120 / SAG 25.82 / UTEX 2576): proB (Q8YSI2)
- Novosphingobium aromaticivorans (strain ATCC 700278 / DSM 12444 / CCUG 56034 / CIP 105152 / NBRC 16084 / F199): proB (Q2G982)
- Oceanobacillus iheyensis (strain DSM 14371 / CIP 107618 / JCM 11309 / KCTC 3954 / HTE831): proB (Q8CUQ5)
- Oenococcus oeni (strain ATCC BAA-331 / PSU-1): proB (Q04FB3)
- Oleidesulfovibrio alaskensis (strain ATCC BAA-1058 / DSM 17464 / G20) (Desulfovibrio alaskensis): proB (Q30XW1)
- Oryza sativa subsp. japonica (Rice): P5CS1 (O04226), P5CS2 (Q941T1)
- Paraburkholderia phymatum (strain DSM 17167 / CIP 108236 / LMG 21445 / STM815) (Burkholderia phymatum): proB (B2JHD6)
- Paraburkholderia phytofirmans (strain DSM 17436 / LMG 22146 / PsJN) (Burkholderia phytofirmans): proB (B2SYV1)
- Paraburkholderia xenovorans (strain LB400): proB (Q13U16)
- Paracidovorax citrulli (strain AAC00-1) (Acidovorax citrulli): proB (A1TTD2)
- Paracoccus denitrificans (strain Pd 1222): proB (A1B9C7)
- Paramagnetospirillum magneticum (strain ATCC 700264 / AMB-1) (Magnetospirillum magneticum): proB (Q2VZU1)
- Parasynechococcus marenigrum (strain WH8102): proB (Q7U842)
- Pasteurella multocida (strain Pm70): proB (Q9CJU5)
- Pectobacterium atrosepticum (strain SCRI 1043 / ATCC BAA-672) (Erwinia carotovora subsp. atroseptica): proB (Q6D1I3)
- Pectobacterium carotovorum subsp. carotovorum (strain PC1): proB (C6DCX5)
- Pelagibacter ubique (strain HTCC1062): proB (Q4FP45)
- Pelobacter propionicus (strain DSM 2379 / NBRC 103807 / OttBd1): proB (A1AT80)
- Phenylobacterium zucineum (strain HLK1): proB (B4RD63)
- Photobacterium profundum (strain SS9): proB (Q6LTX3)
- Photorhabdus laumondii subsp. laumondii (strain DSM 15139 / CIP 105565 / TT01) (Photorhabdus luminescens subsp. laumondii): proB (Q7N7B2)
- Picosynechococcus sp. (strain ATCC 27264 / PCC 7002 / PR-6) (Agmenellum quadruplicatum): proB (B1XPQ6)
- Polaromonas naphthalenivorans (strain CJ2): proB (A1VK89)
- Polaromonas sp. (strain JS666 / ATCC BAA-500): proB (Q12FA0)
- Pongo abelii (Sumatran orangutan) (Pongo pygmaeus abelii): ALDH18A1 (Q5R4M8)
- Prochlorococcus marinus (strain AS9601): proB (A2BQS5)
- Prochlorococcus marinus (strain MIT 9211): proB (A9BAP2)
- Prochlorococcus marinus (strain MIT 9215): proB (A8G4G7)
- Prochlorococcus marinus (strain MIT 9301): proB (A3PCJ7)
- Prochlorococcus marinus (strain MIT 9312): proB (Q31B89)
- Prochlorococcus marinus (strain MIT 9313): proB (Q7V844)
- Prochlorococcus marinus (strain NATL2A): proB (Q46LE0)
- Prochlorococcus marinus (strain SARG / CCMP1375 / SS120): proB (Q7VC78)
- Prochlorococcus marinus subsp. pastoris (strain CCMP1986 / NIES-2087 / MED4): proB (Q7V1R7)
- Proteus mirabilis (strain HI4320): proB (B4EUV0)
- Pseudoalteromonas translucida (strain TAC 125): proB1 (Q3IEY8), proB2 (Q3IHK8)
- Pseudomonas aeruginosa (strain ATCC 15692 / DSM 22644 / CIP 104116 / JCM 14847 / LMG 12228 / 1C / PRS 101 / PAO1): proB (Q9HVL9)
- Pseudomonas aeruginosa (strain LESB58): proB (B7V0A8)
- Pseudomonas aeruginosa (strain UCBPP-PA14): proB (Q02GB2)
- Pseudomonas entomophila (strain DSM 28517 / CCUG 61470 / CECT 7985 / L48): proB (Q1IF12)
- Pseudomonas fluorescens (strain ATCC BAA-477 / NRRL B-23932 / Pf-5): proB (Q4K5T9)
- Pseudomonas fluorescens (strain Pf0-1): proB (Q3K6L0)
- Pseudomonas paraeruginosa (strain DSM 24068 / PA7) (Pseudomonas aeruginosa (strain PA7)): proB (A6VBV2)
- Pseudomonas putida (strain ATCC 47054 / DSM 6125 / CFBP 8728 / NCIMB 11950 / KT2440): proB (Q88Q07)
- Pseudomonas putida (strain ATCC 700007 / DSM 6899 / JCM 31910 / BCRC 17059 / LMG 24140 / F1): proB (A5VYC7)
- Pseudomonas putida (strain GB-1): proB (B0KMF7)
- Pseudomonas putida (strain W619): proB (B1JF56)
- Pseudomonas savastanoi pv. phaseolicola (strain 1448A / Race 6) (Pseudomonas syringae pv. phaseolicola (strain 1448A / Race 6)): proB (Q48NL1)
- Pseudomonas syringae pv. syringae (strain B728a): proB (Q4ZYK0)
- Pseudomonas syringae pv. tomato (strain ATCC BAA-871 / DC3000): proB (Q889F0)
- Psychrobacter arcticus (strain DSM 17307 / VKM B-2377 / 273-4): proB (Q4FRK7)
- Psychrobacter cryohalolentis (strain ATCC BAA-1226 / DSM 17306 / VKM B-2378 / K5): proB (Q1QA44)
- Ralstonia nicotianae (strain ATCC BAA-1114 / GMI1000) (Ralstonia solanacearum): proB (Q8XVL1)
- Ralstonia pickettii (strain 12J): proB (B2UCV2)
- Rhizobium etli (strain ATCC 51251 / DSM 11541 / JCM 21823 / NBRC 15573 / CFN 42): proB (Q2K2X5)
- Rhizobium etli (strain CIAT 652): proB (B3PRZ4)
- Rhizobium johnstonii (strain DSM 114642 / LMG 32736 / 3841) (Rhizobium leguminosarum bv. viciae): proB (Q1MA75)
- Rhizobium leguminosarum bv. trifolii (strain WSM2304): proB (B5ZUE4)
- Rhizobium meliloti (strain 1021) (Ensifer meliloti) (Sinorhizobium meliloti): proB1 (Q92LB3), proB2 (Q92LF7)
- Rhizobium rhizogenes (strain K84 / ATCC BAA-868) (Agrobacterium radiobacter): proB (B9JER2)
- Rhodococcus jostii (strain RHA1): proB (Q0SH52)
- Rhodococcus opacus (strain B4): proB (C1AVJ9)
- Rhodopirellula baltica (strain DSM 10527 / NCIMB 13988 / SH1): proB (Q7UJA8)
- Rhodopseudomonas palustris (strain ATCC BAA-98 / CGA009): proB (Q6NDE5)
- Rhodopseudomonas palustris (strain BisA53): proB (Q07U76)
- Rhodopseudomonas palustris (strain BisB18): proB (Q21D03)
- Rhodopseudomonas palustris (strain BisB5): proB (Q13DM7)
- Rhodopseudomonas palustris (strain HaA2): proB (Q2J3J7)
- Rhodopseudomonas palustris (strain TIE-1): proB (B3Q732)
- Rhodospirillum rubrum (strain ATCC 11170 / ATH 1.1.1 / DSM 467 / LMG 4362 / NCIMB 8255 / S1): proB (Q2RV05)
- Rippkaea orientalis (strain PCC 8801 / RF-1) (Cyanothece sp. (strain PCC 8801)): proB (B7JZW9)
- Roseobacter denitrificans (strain ATCC 33942 / OCh 114) (Erythrobacter sp. (strain OCh 114)) (Roseobacter denitrificans): proB (Q165Y7)
- Ruegeria pomeroyi (strain ATCC 700808 / DSM 15171 / DSS-3) (Silicibacter pomeroyi): proB (Q5LRY5)
- Ruegeria sp. (strain TM1040) (Silicibacter sp.): proB (Q1GHC9)
- Saccharomyces cerevisiae (strain ATCC 204508 / S288c) (Baker's yeast): PRO1 (P32264)
- Saccharophagus degradans (strain 2-40 / ATCC 43961 / DSM 17024): proB (Q21M06)
- Salinibacter ruber (strain DSM 13855 / M31): proB (Q2S355)
- Salinispora arenicola (strain CNS-205): proB (A8M065)
- Salmonella agona (strain SL483): proB (B5EWK5)
- Salmonella arizonae (strain ATCC BAA-731 / CDC346-86 / RSK2980): proB (A9MNR5)
- Salmonella choleraesuis (strain SC-B67): proB (Q57ST3)
- Salmonella dublin (strain CT_02021853): proB (B5FJX4)
- Salmonella enteritidis PT4 (strain P125109): proB (B5R4S5)
- Salmonella gallinarum (strain 287/91 / NCTC 13346): proB (B5R5R8)
- Salmonella heidelberg (strain SL476): proB (B4T7Q5)
- Salmonella newport (strain SL254): proB (B4SVW5)
- Salmonella paratyphi A (strain AKU_12601): proB (B5BDP8)
- Salmonella paratyphi A (strain ATCC 9150 / SARB42): proB (Q5PF68)
- Salmonella paratyphi B (strain ATCC BAA-1250 / SPB7): proB (A9MY03)
- Salmonella schwarzengrund (strain CVM19633): proB (B4TZ90)
- Salmonella typhi: proB (P65793)
- Salmonella typhimurium (strain LT2 / SGSC1412 / ATCC 700720): proB (P65792)
- Schizosaccharomyces pombe (strain 972 / ATCC 24843) (Fission yeast): SPAC17H9.13c (O13810)
- Serratia marcescens: proB (P17856)
- Serratia proteamaculans (strain 568): proB (A8GAD3)
- Shewanella amazonensis (strain ATCC BAA-1098 / SB2B): proB (A1S8L2)
- Shewanella halifaxensis (strain HAW-EB4): proB (B0TQC5)
- Shewanella oneidensis (strain ATCC 700550 / JCM 31522 / CIP 106686 / LMG 19005 / NCIMB 14063 / MR-1): proB (Q8EHU2)
- Shewanella pealeana (strain ATCC 700345 / ANG-SQ1): proB (A8H765)
- Shewanella sediminis (strain HAW-EB3): proB (A8FYU7)
- Shewanella woodyi (strain ATCC 51908 / MS32): proB (B1KD28)
- Shigella boydii serotype 18 (strain CDC 3083-94 / BS512): proB (B2U3T3)
- Shigella boydii serotype 4 (strain Sb227): proB (Q325P4)
- Shigella dysenteriae serotype 1 (strain Sd197): proB (Q32J26)
- Shigella flexneri: proB (Q7UDL2)
- Shigella flexneri serotype 5b (strain 8401): proB (Q0T7R5)
- Shigella sonnei (strain Ss046): proB (Q3Z595)
- Shouchella clausii (strain KSM-K16) (Alkalihalobacillus clausii): proB (Q5WH53)
- Sinorhizobium fredii (strain NBRC 101917 / NGR234): proB (C3M9Y0)
- Sinorhizobium medicae (strain WSM419) (Ensifer medicae): proB (A6UDV7)
- Sodalis glossinidius (strain morsitans): proB (Q2NVF0)
- Solanum lycopersicum (Tomato) (Lycopersicon esculentum): PRO2 (Q96480)
- Sphingopyxis alaskensis (strain DSM 13593 / LMG 18877 / RB2256) (Sphingomonas alaskensis): proB (Q1GQZ4)
- Streptococcus agalactiae serotype III (strain NEM316): proB (P65794)
- Streptococcus agalactiae serotype Ia (strain ATCC 27591 / A909 / CDC SS700): proB (Q3K396)
- Streptococcus agalactiae serotype V (strain ATCC BAA-611 / 2603 V/R): proB (P65795)
- Streptococcus equi subsp. equi (strain 4047): proB (C0M7B1)
- Streptococcus equi subsp. zooepidemicus (strain H70): proB (C0MGV5)
- Streptococcus equi subsp. zooepidemicus (strain MGCS10565): proB (B4U4K7)
- Streptococcus gordonii (strain Challis / ATCC 35105 / BCRC 15272 / CH1 / DL1 / V288): proB (A8AX76)
- Streptococcus mutans serotype c (strain ATCC 700610 / UA159): proB (Q8DVN0)
- Streptococcus pneumoniae (strain 70585): proB (C1C6R3)
- Streptococcus pneumoniae (strain ATCC 700669 / Spain 23F-1): proB (B8ZP34)
- Streptococcus pneumoniae (strain ATCC BAA-255 / R6): proB (Q8DQ61)
- Streptococcus pneumoniae (strain Hungary19A-6): proB (B1IB99)
- Streptococcus pneumoniae (strain JJA): proB (C1CDS8)
- Streptococcus pneumoniae (strain P1031): proB (C1CK17)
- Streptococcus pneumoniae (strain Taiwan19F-14): proB (C1CRW2)
- Streptococcus pneumoniae serotype 2 (strain D39 / NCTC 7466): proB (Q04KZ3)
- Streptococcus pneumoniae serotype 4 (strain ATCC BAA-334 / TIGR4): proB (Q97R95)
- Streptococcus pyogenes serotype M1: proB (Q99YJ7)
- Streptococcus pyogenes serotype M12 (strain MGAS2096): proB (Q1JAG2)
- Streptococcus pyogenes serotype M12 (strain MGAS9429): proB (Q1JKL3)
- Streptococcus pyogenes serotype M18 (strain MGAS8232): proB (Q8NZX8)
- Streptococcus pyogenes serotype M2 (strain MGAS10270): proB (Q1JFK5)
- Streptococcus pyogenes serotype M28 (strain MGAS6180): proB (Q48RY6)
- Streptococcus pyogenes serotype M3 (strain ATCC BAA-595 / MGAS315): proB (P0DD22)
- Streptococcus pyogenes serotype M3 (strain SSI-1): proB (P0DD23)
- Streptococcus pyogenes serotype M4 (strain MGAS10750): proB (Q1J5F5)
- Streptococcus pyogenes serotype M49 (strain NZ131): proB (B5XML6)
- Streptococcus pyogenes serotype M6 (strain ATCC BAA-946 / MGAS10394): proB (Q5XAK9)
- Streptococcus sanguinis (strain SK36): proB (A3CMT0)
- Streptococcus suis (strain 05ZYH33): proB (A4VTT4)
- Streptococcus suis (strain 98HAH33): proB (A4W027)
- Streptococcus thermophilus: proB (P96488)
- Streptococcus thermophilus (strain ATCC BAA-250 / LMG 18311): proB (Q5M2U0)
- Streptococcus thermophilus (strain ATCC BAA-491 / LMD-9): proB (Q03J02)
- Streptococcus thermophilus (strain CNRZ 1066): proB (Q5LY83)
- Streptococcus uberis (strain ATCC BAA-854 / 0140J): proB (B9DV80)
- Streptomyces avermitilis (strain ATCC 31267 / DSM 46492 / JCM 5070 / NBRC 14893 / NCIMB 12804 / NRRL 8165 / MA-4680): proB (Q82C83)
- Streptomyces coelicolor (strain ATCC BAA-471 / A3(2) / M145): proB (Q9RDJ9)
- Stutzerimonas stutzeri (strain A1501) (Pseudomonas stutzeri): proB (A4VI55)
- Sulfurovum sp. (strain NBC37-1): proB (A6QB69)
- Symbiobacterium thermophilum (strain DSM 24528 / JCM 14929 / IAM 14863 / T): proB (Q67LC1)
- Synechococcus elongatus (strain ATCC 33912 / PCC 7942 / FACHB-805) (Anacystis nidulans R2): proB (Q31L42)
- Synechococcus sp. (strain ATCC 27144 / PCC 6301 / SAUG 1402/1) (Anacystis nidulans): proB (Q5N0T0)
- Synechococcus sp. (strain CC9605): proB (Q3AIH2)
- Synechococcus sp. (strain CC9902): proB (Q3AYS3)
- Synechococcus sp. (strain JA-2-3B'a(2-13)) (Cyanobacteria bacterium Yellowstone B-Prime): proB (Q2JNZ0)
- Synechococcus sp. (strain JA-3-3Ab) (Cyanobacteria bacterium Yellowstone A-Prime): proB (Q2JSQ2)
- Synechocystis sp. (strain ATCC 27184 / PCC 6803 / Kazusa): proB (P73071)
- Syntrophotalea carbinolica (strain DSM 2380 / NBRC 103641 / GraBd1) (Pelobacter carbinolicus): proB (Q3A1D9)
- Syntrophus aciditrophicus (strain SB): proB (Q2LR78)
- Teredinibacter turnerae (strain ATCC 39867 / T7901): proB (C5BQB5)
- Thermoanaerobacter pseudethanolicus (strain ATCC 33223 / 39E) (Clostridium thermohydrosulfuricum): proB (B0K9C4)
- Thermoanaerobacter sp. (strain X514): proB (B0K0T1)
- Thermobifida fusca (strain YX): proB (Q47MV7)
- Thermosynechococcus vestitus (strain NIES-2133 / IAM M-273 / BP-1): proB (Q8DH42)
- Thermotoga maritima (strain ATCC 43589 / DSM 3109 / JCM 10099 / NBRC 100826 / MSB8): proB (Q9WYD0)
- Thermus thermophilus (strain ATCC 27634 / DSM 579 / HB8): proB (Q5SH03)
- Thermus thermophilus (strain ATCC BAA-163 / DSM 7039 / HB27): proB (Q60050)
- Thioalkalivibrio sulfidiphilus (strain HL-EbGR7): proB (B8GQQ4)
- Thiobacillus denitrificans (strain ATCC 25259 / T1): proB (Q3SJS7)
- Treponema pallidum (strain DSM 117211 / Nichols): proB (P74936)
- Treponema pallidum subsp. pallidum (strain SS14): proB (B2S2U8)
- Trichlorobacter lovleyi (strain ATCC BAA-1151 / DSM 17278 / SZ) (Geobacter lovleyi): proB (B3E610)
- Trichormus variabilis (strain ATCC 29413 / PCC 7937) (Anabaena variabilis): proB (Q3M6H4)
- Variovorax paradoxus (strain S110): proB (C5CXX2)
- Verminephrobacter eiseniae (strain EF01-2): proB (A1WPR4)
- Vibrio campbellii (strain ATCC BAA-1116): proB (A7MWT6)
- Vibrio cholerae serotype O1 (strain ATCC 39315 / El Tor Inaba N16961): proB (Q9KPT8)
- Vibrio parahaemolyticus serotype O3:K6 (strain RIMD 2210633): proB (Q87RV0)
- Vibrio vulnificus (strain CMCP6): proB (Q8DF93)
- Vibrio vulnificus (strain YJ016): proB (Q7MN59)
- Vigna aconitifolia (Moth bean) (Phaseolus aconitifolius): P32296
- Wolinella succinogenes (strain ATCC 29543 / DSM 1740 / CCUG 13145 / JCM 31913 / LMG 7466 / NCTC 11488 / FDC 602W) (Vibrio succinogenes): proB (Q7MA27)
- Xanthomonas campestris pv. campestris (strain 8004): proB (Q4UVI1)
- Xanthomonas campestris pv. campestris (strain ATCC 33913 / DSM 3586 / NCPPB 528 / LMG 568 / P 25): proB (Q8P8K2)
- Xanthomonas citri pv. citri (strain 306): proB (Q8PK34)
- Xanthomonas euvesicatoria pv. vesicatoria (strain 85-10) (Xanthomonas campestris pv. vesicatoria): proB (Q3BSJ0)
- Xanthomonas oryzae pv. oryzae (strain KACC10331 / KXO85): proB (Q5GZF1)
- Xanthomonas oryzae pv. oryzae (strain MAFF 311018): proB (Q2P2G0)
- Xylella fastidiosa (strain 9a5c): proB (Q9PEM4)
- Xylella fastidiosa (strain M12): proB (B0U207)
- Xylella fastidiosa (strain M23): proB (B2I7L1)
- Xylella fastidiosa (strain Temecula1 / ATCC 700964): proB (Q87EL0)
- Yersinia enterocolitica serotype O:8 / biotype 1B (strain NCTC 13174 / 8081): proB (A1JNX7)
- Yersinia pestis: proB (Q8ZC08)
- Yersinia pestis (strain Pestoides F): proB (A4TPK1)
- Yersinia pestis bv. Antiqua (strain Angola): proB (A9R2X1)
- Yersinia pestis bv. Antiqua (strain Antiqua): proB (Q1C4E6)
- Yersinia pestis bv. Antiqua (strain Nepal516): proB (Q1CLC7)
- Yersinia pseudotuberculosis serotype I (strain IP32953): proB (Q66DY9)
- Yersinia pseudotuberculosis serotype IB (strain PB1/+): proB (B2K6Q3)
- Yersinia pseudotuberculosis serotype O:1b (strain IP 31758): proB (A7FLI2)
- Yersinia pseudotuberculosis serotype O:3 (strain YPIII): proB (B1JIH3)
- Zymomonas mobilis subsp. mobilis (strain ATCC 31821 / ZM4 / CP4): proB (Q5NR24)

This is EC 2.7.2.11, glutamate 5-kinase.
Other names: gamma-glutamyl kinase
Class: Transferases (EC 2.-.-.-) > Transferring phosphorus-containing groups (EC 2.7.-.-) > Phosphotransferases with a carboxy group as acceptor (EC 2.7.2.-)
Comments:
- The product rapidly cyclizes to 5-oxoproline and phosphate.
